One subsystem of iLB1027_lipid, a genome-scale metabolic model of Phaeodactylum tricornutum CCAP 1055/1: 11 reactions and 11 genes.

- 6 Reduced ferredoxin + 7 H+ + Selenite => 6 Oxidized ferredoxin + 3 H2O + Selenide in the cytosol. Selenite:ferredoxin oxidoreductase, encoded by PHATRDRAFT_9538.
- ATP + H2O + Selenide => AMP + Phosphate + Selenophosphate in the cytosol. Selenophosphate synthase (EC 2.7.9.3), encoded by PHATRDRAFT_48952. Rhea 18740, 18739; KEGG R03595; MetaNetX MNXR104322.
- O-Acetyl-L-serine + Selenide <=> Acetate + Selenocysteine in the cytosol. O3-Acetyl-L-serine acetate-lyase (adding hydrogen sulfide) (EC 2.5.1.47), encoded by CysK.
- Pyridoxine 5'-phosphate + Selenocysteine => L-Alanine + H+ + Pyridoxal 5'-phosphate + Selenide in the cytosol. Selenocysteine lyase, encoded by CsdB. MetaNetX MNXR104312.
- O-Acetyl-L-serine + Selenide <=> Acetate + Selenocysteine in the mitochondria. O3-Acetyl-L-serine acetate-lyase (adding hydrogen sulfide), mitochondria (EC 2.5.1.47), encoded by cysK.
- O Acetyl L homoserine + Selenocysteine => Acetate + H+ + Selenocystathionine in the mitochondria. O-Acetylhomoserine succinate-lyase (adding cysteine), mitochondria (EC 2.5.1.48), encoded by PHATRDRAFT_49903.
- H2O + Se-Adenosylselenohomocysteine <=> Adenosine + Selenohomocysteine in the cytosol. Se-Adenosylselenohomocysteine hydrolase (EC 3.3.1.1), encoded by PHATRDRAFT_18319. MetaNetX MNXR104302.
- ATP + Selenomethionine + TRNA(Met) => AMP + Diphosphate + Selenomethionyl-tRNA(Met) in the cytosol. Selenomethionine-tRNA ligase, encoded by Phatr3_EG02368.
- H2O + Selenomethionine => 2-Oxobutanoate + Methaneselenol + Ammonium in the cytosol. Selenomethionine methanethiol-lyase (deaminating), encoded by PHATRDRAFT_15917.
- O-Acetyl-L-serine + Selenide <=> Acetate + Selenocysteine in the chloroplast. O3-Acetyl-L-serine acetate-lyase (adding hydrogen sulfide), chloroplast (EC 2.5.1.47), encoded by PHATRDRAFT_draft542.
- Pyridoxine 5'-phosphate + Selenocysteine => L-Alanine + H+ + Pyridoxal 5'-phosphate + Selenide in the chloroplast. Selenocysteine reductase, chloroplast, encoded by sufS.

Genes: CsdB, PHATRDRAFT_9538, PHATRDRAFT_48952, CysK, PHATRDRAFT_draft542, cysK, sufS, PHATRDRAFT_49903, PHATRDRAFT_18319, Phatr3_EG02368, PHATRDRAFT_15917

Subsystem: Metabolism of other amino acids: Selenoamino acid metabolism